Cyclic 2,3-diphosphoglycerate biosynthesis in Pyrococcus furiosus (strain ATCC 43587 / DSM 3638 / JCM 8422 / Vc1)

Class: Thermoadapter biosynthesis

Sub-pathway: cyclic 2,3-diphosphoglycerate from 2-phospho-D-glycerate
Step 1 of 2: 2-phosphoglycerate kinase, gene pgk2 (PF0078), UniProt Q8U4K7, EC 2.7.2.16
  (2R)-2-phosphoglycerate + ATP = (2R)-2,3-bisphosphoglycerate + ADP + H(+) [RHEA:42408]
  Cofactors: a divalent metal cation
  Evidence for the pathway: by sequence model
